One subsystem of Koduru2022 - Lactobacillus plantarum JDM1 (BioModels MODEL2210190007), a genome-scale metabolic model of Lactiplantibacillus plantarum JDM1: 123 reactions and 73 genes.

1. adenylate kinase, EC 2.7.4.3
   AMP + ATP ⇌ 2 ADP  (cytosol)
   Genes: COBRAProtein58

2. adenylate kinase (Inorganic triphosphate), EC 2.7.4.3
   AMP + Inorganic triphosphate ⇌ ADP + Diphosphate  (cytosol)
   Genes: COBRAProtein58

3. adenylyl-sulfate kinase, EC 2.7.1.25
   Adenosine 5-phosphosulfate + ATP → ADP + H+ + 3-Phosphoadenylyl sulfate  (cytosol)
   Genes: COBRAProtein65

4. carbamoyl-phosphate synthase (glutamine-hydrolysing), EC 6.3.5.5
   2 ATP + L-Glutamine + H2O + Bicarbonate → 2 ADP + Carbamoyl phosphate + L-Glutamate + 2 H+ + Phosphate  (cytosol)
   Genes: (COBRAProtein141 or COBRAProtein140) and (COBRAProtein142 or COBRAProtein139) and COBRAProtein137 and COBRAProtein138

5. carbamoyl-phosphate synthase, EC 6.3.5.5
   2 ATP + Bicarbonate + Ammonium → 2 ADP + Carbamoyl phosphate + 2 H+ + Phosphate  (cytosol)
   Genes: (COBRAProtein141 or COBRAProtein140) and (COBRAProtein142 or COBRAProtein139) and COBRAProtein137 and COBRAProtein138

6. Cytosine deaminase, EC 3.5.4.1
   Cytosine + H2O + H+ → Ammonium + Uracil  (cytosol)
   Genes: COBRAProtein53

7. uracil phosphoribosyltransferase, EC 2.4.2.9
   5-Phospho-alpha-D-ribose 1-diphosphate + Uracil → Diphosphate + UMP  (cytosol)
   Genes: COBRAProtein738

8. uridylate kinase (UMP), EC 2.7.4.9
   ATP + UMP → ADP + UDP  (cytosol)
   Genes: COBRAProtein740

9. UTP uridine 5 phosphotransferase, EC 2.7.1.48
   Uridine + UTP ⇌ H+ + UDP + UMP  (cytosol)
   Genes: COBRAProtein194

10. dATP uridine 5 phosphotransferase, EC 2.7.1.48
   dATP + Uridine ⇌ dADP + H+ + UMP  (cytosol)
   Genes: COBRAProtein194

11. deoxyadenylate kinase, EC 2.7.4.11
   ATP + dAMP ⇌ ADP + dADP  (cytosol)
   Genes: COBRAProtein58

12. guanylate kinase (GMP:dATP), EC 2.7.4.8
   dATP + GMP ⇌ dADP + GDP  (cytosol)
   Genes: COBRAProtein315 or COBRAProtein314

13. nucleoside-diphosphate kinase (ATP:dADP), EC 2.7.4.6
   ATP + dADP ⇌ ADP + dATP  (cytosol)
   Genes: COBRAProtein508

14. Nucleoside triphosphate pyrophosphorylase (datp), EC 3.6.1.19
   dATP + H2O → dAMP + H+ + Diphosphate  (cytosol)
   Genes: COBRAProtein525 or COBRAProtein526

15. 2'-Deoxyadenosine 5'-monophosphate phosphohydrolase, EC 3.1.3.5, 3.1.3.89
   dAMP + H2O → Deoxyadenosine + Phosphate  (cytosol)
   Genes: COBRAProtein838

16. deoxyadenosine kinase, EC 2.7.1.76
   ATP + Deoxyadenosine → ADP + dAMP + H+  (cytosol)
   Genes: COBRAProtein197 or COBRAProtein196

17. dATP cytidine 5 phosphotransferase, EC 2.7.1.48
   Cytidine + dATP ⇌ CMP + dADP + H+  (cytosol)
   Genes: COBRAProtein194

18. dTTP uridine 5 phosphotransferase, EC 2.7.1.48
   dTTP + Uridine ⇌ dTDP + H+ + UMP  (cytosol)
   Genes: COBRAProtein194

19. dTMP kinase, EC 2.7.4.9
   ATP + dTMP ⇌ ADP + dTDP  (cytosol)
   Genes: COBRAProtein245

20. nucleoside-diphosphate kinase (ATP:dTDP), EC 2.7.4.6
   ATP + dTDP ⇌ ADP + dTTP  (cytosol)
   Genes: COBRAProtein508

21. Nucleoside triphosphate pyrophosphorylase (dttp), EC 3.6.1.19
   dTTP + H2O → dTMP + H+ + Diphosphate  (cytosol)
   Genes: COBRAProtein525 or COBRAProtein526

22. 5'-nucleotidase (dTMP), EC 3.1.3.35, 3.1.3.5, 3.1.3.89
   dTMP + H2O → Phosphate + Thymidine  (cytosol)
   Genes: COBRAProtein838

23. dTTP cytidine 5 phosphotransferase, EC 2.7.1.48
   Cytidine + dTTP ⇌ CMP + dTDP + H+  (cytosol)
   Genes: COBRAProtein194

24. dCTP uridine 5 phosphotransferase, EC 2.7.1.48
   dCTP + Uridine ⇌ dCDP + H+ + UMP  (cytosol)
   Genes: COBRAProtein194

25. cytidylate kinase (dCMP), EC 2.7.4.14
   ATP + dCMP ⇌ ADP + dCDP  (cytosol)
   Genes: COBRAProtein195

26. nucleoside-diphosphate kinase (ATP:dCDP), EC 2.7.4.6
   ATP + dCDP ⇌ ADP + dCTP  (cytosol)
   Genes: COBRAProtein508

27. Nucleoside triphosphate pyrophosphorylase (dctp), EC 3.6.1.19
   dCTP + H2O → dCMP + H+ + Diphosphate  (cytosol)
   Genes: COBRAProtein525 or COBRAProtein526

28. deoxycytidine kinase, EC 2.7.1.74
   ATP + Deoxycytidine ⇌ ADP + dCMP + H+  (cytosol)
   Genes: COBRAProtein194

29. dCMP deaminase, EC 3.5.4.12
   dCMP + H2O + H+ → dUMP + Ammonium  (cytosol)
   Genes: COBRAProtein212

30. thymidylate synthase, EC 2.1.1.45
   dUMP + 5,10-Methylenetetrahydrofolate → 7,8-Dihydrofolate + dTMP  (cytosol)
   Genes: COBRAProtein708

31. uridylate kinase (dUMP), EC 2.7.4.9
   ATP + dUMP → ADP + dUDP  (cytosol)
   Genes: COBRAProtein740

32. nucleoside-diphosphate kinase (ATP:dUDP), EC 2.7.4.6
   ATP + dUDP ⇌ ADP + dUTP  (cytosol)
   Genes: COBRAProtein508

33. dUTP diphosphatase, EC 3.6.1.23
   dUTP + H2O → dUMP + H+ + Diphosphate  (cytosol)
   Genes: COBRAProtein246

34. 2'-Deoxyuridine 5'-monophosphate phosphohydrolase, EC 3.1.3.5, 3.1.3.89
   dUMP + H2O → Deoxyuridine + Phosphate  (cytosol)
   Genes: COBRAProtein838

35. dUTP cytidine 5 phosphotransferase, EC 2.7.1.48
   Cytidine + dUTP ⇌ CMP + dUDP + H+  (cytosol)
   Genes: COBRAProtein194

36. dUTP uridine 5 phosphotransferase, EC 2.7.1.48
   dUTP + Uridine ⇌ dUDP + H+ + UMP  (cytosol)
   Genes: COBRAProtein194

37. dGTP uridine 5 phosphotransferase, EC 2.7.1.48
   dGTP + Uridine ⇌ dGDP + H+ + UMP  (cytosol)
   Genes: COBRAProtein194

38. nucleoside-diphosphate kinase (ATP:dGDP), EC 2.7.4.6
   ATP + dGDP ⇌ ADP + dGTP  (cytosol)
   Genes: COBRAProtein508

39. dGTP cytidine 5 phosphotransferase, EC 2.7.1.48
   Cytidine + dGTP ⇌ CMP + dGDP + H+  (cytosol)
   Genes: COBRAProtein194

40. deoxyguanylate kinase (dGMP:ATP), EC 2.7.4.8
   ATP + dGMP ⇌ ADP + dGDP  (cytosol)
   Genes: COBRAProtein315

41. 5'-nucleotidase (UMP), EC 3.1.3.5
   H2O + UMP → Phosphate + Uridine  (cytosol)
   Genes: COBRAProtein838

42. uridine kinase (ATP:Uridine), EC 2.7.1.48
   ATP + Uridine → ADP + H+ + UMP  (cytosol)
   Genes: COBRAProtein194

43. uridine kinase (GTP:Uridine), EC 2.7.1.48
   GTP + Uridine → GDP + H+ + UMP  (cytosol)
   Genes: COBRAProtein194

44. uridine kinase (ITP:Uridine), EC 2.7.1.48
   ITP + Uridine → H+ + IDP + UMP  (cytosol)
   Genes: COBRAProtein194

45. nucleoside-diphophate kinase (ATP:IDP), EC 2.7.4.6
   ATP + IDP ⇌ ADP + ITP  (cytosol)
   Genes: COBRAProtein508

46. cytidine kinase (ITP), EC 2.7.1.48
   Cytidine + ITP → CMP + H+ + IDP  (cytosol)
   Genes: COBRAProtein194

47. Nucleoside triphosphate pyrophosphorylase (itp), EC 3.6.1.19
   H2O + ITP → H+ + IMP + Diphosphate  (cytosol)
   Genes: COBRAProtein525 or COBRAProtein526

48. adenylosuccinate synthetase, EC 6.3.4.4
   L-Aspartate + GTP + IMP → N6-(1,2-Dicarboxyethyl)-AMP + GDP + 2 H+ + Phosphate  (cytosol)
   Genes: COBRAProtein67

49. adenylosuccinate lyase, EC 4.3.2.2
   N6-(1,2-Dicarboxyethyl)-AMP → AMP + Fumarate  (cytosol)
   Genes: COBRAProtein66

50. (S)-dihydroorotate:fumarate oxidoreductase, EC 1.3.98.1
   (S)-Dihydroorotate + Fumarate ⇌ Orotate + Succinate  (cytosol)
   Genes: COBRAProtein228

51. dihydoorotic acid dehydrogenase (NAD), EC 1.3.1.14
   (S)-Dihydroorotate + NAD+ ⇌ H+ + NADH + Orotate  (cytosol)
   Genes: COBRAProtein228

52. orotate phosphoribosyltransferase, EC 2.4.2.10
   Orotidine 5-phosphate + Diphosphate ⇌ Orotate + 5-Phospho-alpha-D-ribose 1-diphosphate  (cytosol)
   Genes: COBRAProtein536

53. Dihydoorotic acid dehydrogenase, EC 1.3.3.1
   (S)-Dihydroorotate + O2 ⇌ Hydrogen peroxide + Orotate  (cytosol)
   Genes: COBRAProtein228 or COBRAProtein750

54. adenine phosphoribosyltransferase, EC 2.4.2.7
   Adenine + 5-Phospho-alpha-D-ribose 1-diphosphate → AMP + Diphosphate  (cytosol)
   Genes: COBRAProtein64 or COBRAProtein63

55. glutamine phosphoribosyldiphosphate amidotransferase, EC 2.4.2.14
   L-Glutamine + H2O + 5-Phospho-alpha-D-ribose 1-diphosphate → L-Glutamate + Diphosphate + 5-Phospho-beta-D-ribosylamine  (cytosol)
   Genes: COBRAProtein347

56. phosphoribosylglycinamide synthetase, EC 6.3.4.13
   ATP + Glycine + 5-Phospho-beta-D-ribosylamine → ADP + N1-(5-Phospho-D-ribosyl)glycinamide + H+ + Phosphate  (cytosol)
   Genes: COBRAProtein610

57. guanine phosphoribosyltransferase, EC 2.4.2.8
   Guanine + 5-Phospho-alpha-D-ribose 1-diphosphate → GMP + Diphosphate  (cytosol)
   Genes: COBRAProtein378

58. guanylate kinase (GMP:ATP), EC 2.7.4.8
   ATP + GMP ⇌ ADP + GDP  (cytosol)
   Genes: COBRAProtein315 or COBRAProtein314

59. GMP reductase, EC 1.7.1.7
   GMP + 2 H+ + NADPH → IMP + NADP+ + Ammonium  (cytosol)
   Genes: COBRAProtein835

60. IMP cyclohydrolase, EC 3.5.4.10
   H2O + IMP ⇌ 5-Formamido-1-(5-phospho-D-ribosyl)imidazole-4-carboxamide  (cytosol)
   Genes: COBRAProtein80

61. IMP dehydrogenase, EC 1.1.1.205
   H2O + IMP + NAD+ → H+ + NADH + Xanthosine 5-phosphate  (cytosol)
   Genes: COBRAProtein415

62. GMP synthase (glutamine-hydrolysing), EC 6.3.5.2
   ATP + L-Glutamine + H2O + Xanthosine 5-phosphate → AMP + L-Glutamate + GMP + 2 H+ + Diphosphate  (cytosol)
   Genes: COBRAProtein361 or COBRAProtein56 or COBRAProtein55

63. 5'-nucleotidase (GMP), EC 3.1.3.5
   GMP + H2O → Guanosine + Phosphate  (cytosol)
   Genes: COBRAProtein838

64. purine nucleosidase (guanosine), EC 3.2.2.1
   Guanosine + H2O → Guanine + D-Ribose  (cytosol)
   Genes: COBRAProtein599 or COBRAProtein600 or COBRAProtein601

65. N-ribosylnicotinamide ribohydrolase, EC 3.2.2.1
   H2O + N_Ribosylnicotinamide ⇌ Nicotinamide + D-Ribose  (cytosol)
   Genes: COBRAProtein600 or COBRAProtein601

66. 5'-nucleotidase (XMP), EC 3.1.3.5
   H2O + Xanthosine 5-phosphate → Phosphate + Xanthosine  (cytosol)
   Genes: COBRAProtein838

67. purine nucleosidase (xanthosine), EC 3.2.2.1
   H2O + Xanthosine → D-Ribose + Xanthine  (cytosol)
   Genes: COBRAProtein599 or COBRAProtein600 or COBRAProtein601

68. xanthine phosphoribosyltransferase, EC 2.4.2.22
   5-Phospho-alpha-D-ribose 1-diphosphate + Xanthine → Diphosphate + Xanthosine 5-phosphate  (cytosol)
   Genes: COBRAProtein743

69. 5'-nucleotidase (IMP), EC 3.1.3.5, 3.1.3.99
   H2O + IMP → Inosine + Phosphate  (cytosol)
   Genes: COBRAProtein838

70. purine nucleosidase (inosine), EC 3.2.2.1
   H2O + Inosine → Hypoxanthine + D-Ribose  (cytosol)
   Genes: COBRAProtein599 or COBRAProtein600 or COBRAProtein601

71. hypoxanthine phosphoribosyltransferase (Hypoxanthine), EC 2.4.2.8
   Hypoxanthine + 5-Phospho-alpha-D-ribose 1-diphosphate → IMP + Diphosphate  (cytosol)
   Genes: COBRAProtein378

72. nucleoside-triphosphatase (ITP), EC 3.6.1.15
   H2O + ITP → H+ + IDP + Phosphate  (cytosol)
   Genes: COBRAProtein820 or COBRAProtein819

73. pyrimidine nucleosidase (uridine)
   H2O + Uridine → D-Ribose + Uracil  (cytosol)
   Genes: COBRAProtein838

74. 2'-Deoxycytidine 5'-monophosphate phosphohydrolase, EC 3.1.3.5, 3.1.3.89
   dCMP + H2O → Deoxycytidine + Phosphate  (cytosol)
   Genes: COBRAProtein838

75. dCTP cytidine 5 phosphotransferase, EC 2.7.1.48
   Cytidine + dCTP ⇌ CMP + dCDP + H+  (cytosol)
   Genes: COBRAProtein194

76. cytidylate kinase (CMP), EC 2.7.4.14
   ATP + CMP ⇌ ADP + CDP  (cytosol)
   Genes: COBRAProtein195

77. nucleoside-diphosphate kinase (ATP:CDP), EC 2.7.4.6
   ATP + CDP ⇌ ADP + CTP  (cytosol)
   Genes: COBRAProtein508

78. Nucleoside triphosphate pyrophosphorylase (ctp), EC 3.6.1.19
   CTP + H2O → CMP + H+ + Diphosphate  (cytosol)
   Genes: COBRAProtein525 or COBRAProtein526

79. ribonucleoside-triphosphate reductase (CTP), EC 1.17.4.2
   CTP + Reduced thioredoxin → dCTP + H2O + Oxidized thioredoxin  (cytosol)
   Genes: COBRAProtein662 or COBRAProtein135

80. nucleoside-triphosphatase (CTP), EC 3.6.1.15
   CTP + H2O → CDP + H+ + Phosphate  (cytosol)
   Genes: COBRAProtein820 or COBRAProtein819

81. ribonucleoside-diphosphate reductase (CDP), EC 1.17.4.1
   CDP + Reduced thioredoxin → dCDP + H2O + Oxidized thioredoxin  (cytosol)
   Genes: COBRAProtein660 and COBRAProtein661

82. dCMP deaminase (CMP), EC 3.5.4.12
   CMP + H2O + H+ → Ammonium + UMP  (cytosol)
   Genes: COBRAProtein212

83. dihydroorotase, EC 3.5.2.3
   (S)-Dihydroorotate + H2O ⇌ N-Carbamoyl-L-aspartate + H+  (cytosol)
   Genes: COBRAProtein229

84. deoxyinosine kinase, EC 2.7.1.76
   ATP + Deoxyinosine → ADP + dIMP  (cytosol)
   Genes: COBRAProtein196 or COBRAProtein197

85. 2'-Deoxyinosine-5'-triphosphate pyrophosphohydrolase, EC 3.6.1.19
   dITP + H2O ⇌ dIMP + Diphosphate  (cytosol)
   Genes: COBRAProtein524

86. GTP diphosphokinase, EC 2.7.6.5
   ATP + GTP → AMP + Guanosine 3-diphosphate 5-triphosphate + H+  (cytosol)
   Genes: COBRAProtein376 or COBRAProtein377

87. guanosine 3'-diphosphate 5'-triphosphate 5'-phosphohydrolase, EC 3.6.1.40
   Guanosine 3-diphosphate 5-triphosphate + H2O → H+ + Phosphate + Guanosine 3',5'-bis(diphosphate)  (cytosol)
   Genes: COBRAProtein603 or COBRAProtein251 or COBRAProtein253

88. nucleoside-diphosphate kinase (ATP:GDP), EC 2.7.4.6
   ATP + GDP ⇌ ADP + GTP  (cytosol)
   Genes: COBRAProtein508

89. nucleoside-diphosphate kinase (ATP:UDP), EC 2.7.4.6
   ATP + UDP ⇌ ADP + UTP  (cytosol)
   Genes: COBRAProtein508

90. CTP synthase (NH3), EC 6.3.4.2
   ATP + Ammonium + UTP → ADP + CTP + 2 H+ + Phosphate  (cytosol)
   Genes: COBRAProtein183

91. CTP synthase (glutamine), EC 6.3.4.2
   ATP + L-Glutamine + H2O + UTP → ADP + CTP + L-Glutamate + 2 H+ + Phosphate  (cytosol)
   Genes: COBRAProtein183

92. Nucleoside triphosphate pyrophosphorylase (utp), EC 3.6.1.19
   H2O + UTP → H+ + Diphosphate + UMP  (cytosol)
   Genes: COBRAProtein525 or COBRAProtein526

93. ribonucleoside-triphosphate reductase (UTP), EC 1.17.4.2
   Reduced thioredoxin + UTP → dUTP + H2O + Oxidized thioredoxin  (cytosol)
   Genes: COBRAProtein662 or COBRAProtein135

94. UTP cytidine 5 phosphotransferase, EC 2.7.1.48
   Cytidine + UTP ⇌ CMP + H+ + UDP  (cytosol)
   Genes: COBRAProtein194

95. GTP hydrolase, EC 3.6.1.15
   GTP + H2O → GDP + H+ + Phosphate  (cytosol)
   Genes: COBRAProtein522 or COBRAProtein523 or COBRAProtein520 or COBRAProtein521

96. Nucleoside triphosphate pyrophosphorylase (xtp), EC 3.6.1.19
   H2O + XTP → H+ + Diphosphate + Xanthosine 5-phosphate  (cytosol)
   Genes: COBRAProtein524

97. Nucleoside triphosphate pyrophosphorylase (gtp), EC 3.6.1.19
   GTP + H2O → GMP + H+ + Diphosphate  (cytosol)
   Genes: COBRAProtein525 or COBRAProtein526

98. Nucleoside triphosphate pyrophosphorylase (atp), EC 3.6.1.19
   ATP + H2O → AMP + H+ + Diphosphate  (cytosol)
   Genes: COBRAProtein525 or COBRAProtein526

99. orotidine-5'-phosphate decarboxylase, EC 4.1.1.23
   H+ + Orotidine 5-phosphate → CO2 + UMP  (cytosol)
   Genes: COBRAProtein533

100. phosphopentomutase (deoxyribose), EC 5.4.2.7
   2-Deoxy-D-ribose 1-phosphate ⇌ 2-Deoxy-D-ribose 5-phosphate  (cytosol)

101. phosphoribosylformylglycinamidine synthase, EC 6.3.5.3
   ATP + N2-Formyl-N1-(5-phospho-D-ribosyl)glycinamide + L-Glutamine + H2O → ADP + 2-(Formamido)-N1-(5-phospho-D-ribosyl)acetamidine + L-Glutamate + 2 H+ + Phosphate  (cytosol)
   Genes: COBRAProtein615 and COBRAProtein616 and COBRAProtein617

102. phosphoribosylaminoimidazole synthetase, EC 6.3.3.1
   ATP + 2-(Formamido)-N1-(5-phospho-D-ribosyl)acetamidine → ADP + 5-amino-1-(5-phospho-D-ribosyl)imidazole + H+ + Phosphate  (cytosol)
   Genes: COBRAProtein611

103. phosphoribosylaminoimidazole carboxylase, EC 4.1.1.21
   5-amino-1-(5-phospho-D-ribosyl)imidazole + CO2 → 5-amino-1-(5-phospho-D-ribosyl)imidazole-4-carboxylate + H+  (cytosol)
   Genes: (COBRAProtein82 and COBRAProtein83) or (COBRAProtein81 and COBRAProtein83)

104. phosphoribosylaminoimidazolesuccinocarboxamide synthase, EC 6.3.2.6
   5-amino-1-(5-phospho-D-ribosyl)imidazole-4-carboxylate + L-Aspartate + ATP ⇌ (S)-2-[5-Amino-1-(5-phospho-D-ribosyl)imidazole-4-carboxamido]succinate + ADP + H+ + Phosphate  (cytosol)
   Genes: COBRAProtein613

105. adenylosuccinate lyase, EC 4.3.2.2
   (S)-2-[5-Amino-1-(5-phospho-D-ribosyl)imidazole-4-carboxamido]succinate → 5-Amino-1-(5-Phospho-D-ribosyl)imidazole-4-carboxamide + Fumarate  (cytosol)
   Genes: COBRAProtein66

106. 5-amino-1-(5-phospho-D-ribosyl)imidazole:carbon-dioxide ligase (ADP-forming), EC 6.3.4.18
   5-amino-1-(5-phospho-D-ribosyl)imidazole + ATP + Bicarbonate → 5-phosphoribosyl-5-carboxyaminoimidazole + ADP + 2 H+ + Phosphate  (cytosol)
   Genes: COBRAProtein82

107. 5-carboxyamino-1-(5-phospho-D-ribosyl)imidazole carboxymutase, EC 5.4.99.18
   5-phosphoribosyl-5-carboxyaminoimidazole → 5-amino-1-(5-phospho-D-ribosyl)imidazole-4-carboxylate  (cytosol)
   Genes: COBRAProtein83

108. ribonucleoside-diphosphate reductase (ADP), EC 1.17.4.1
   ADP + Reduced thioredoxin → dADP + H2O + Oxidized thioredoxin  (cytosol)
   Genes: COBRAProtein660 and COBRAProtein661

109. ribonucleoside-diphosphate reductase (GDP), EC 1.17.4.1
   GDP + Reduced thioredoxin → dGDP + H2O + Oxidized thioredoxin  (cytosol)
   Genes: COBRAProtein660 and COBRAProtein661

110. ribonucleoside-diphosphate reductase (UDP), EC 1.17.4.1
   Reduced thioredoxin + UDP → dUDP + H2O + Oxidized thioredoxin  (cytosol)
   Genes: COBRAProtein660 and COBRAProtein661

111. ribonucleoside-triphosphate reductase (ATP), EC 1.17.4.2
   ATP + Reduced thioredoxin → dATP + H2O + Oxidized thioredoxin  (cytosol)
   Genes: COBRAProtein662 or COBRAProtein135

112. ribonucleoside-triphosphate reductase (GTP), EC 1.17.4.2
   GTP + Reduced thioredoxin → dGTP + H2O + Oxidized thioredoxin  (cytosol)
   Genes: COBRAProtein662 or COBRAProtein135

113. 5'-nucleotidase (CMP), EC 3.1.3.5, 3.1.3.91
   CMP + H2O → Cytidine + Phosphate  (cytosol)
   Genes: COBRAProtein838

114. cytidine kinase (ATP), EC 2.7.1.48
   ATP + Cytidine → ADP + CMP + H+  (cytosol)
   Genes: COBRAProtein194

115. cytidine kinase (GTP), EC 2.7.1.48
   Cytidine + GTP → CMP + GDP + H+  (cytosol)
   Genes: COBRAProtein194

116. 5'-nucleotidase (AMP), EC 3.1.3.5
   AMP + H2O → Adenosine + Phosphate  (cytosol)
   Genes: COBRAProtein838

117. Adenosine deaminase, EC 3.5.4.4
   Adenosine + H2O + H+ → Inosine + Ammonium  (cytosol)
   Genes: COBRAProtein53

118. purine nucleosidase (adenosine), EC 3.2.2.1
   Adenosine + H2O → Adenine + D-Ribose  (cytosol)
   Genes: COBRAProtein599 or COBRAProtein600 or COBRAProtein601

119. adenine deaminase, EC 3.5.4.2
   Adenine + H2O + H+ → Hypoxanthine + Ammonium  (cytosol)
   Genes: COBRAProtein57

120. deoxyguanosine kinase, EC 2.7.1.77
   ATP + Deoxyguanosine → ADP + dGMP + H+  (cytosol)
   Genes: COBRAProtein196 or COBRAProtein197

121. 2'-Deoxyguanosine 5'-monophosphate phosphohydrolase, EC 3.1.3.5, 3.1.3.89
   dGMP + H2O → Deoxyguanosine + Phosphate  (cytosol)
   Genes: COBRAProtein838

122. ATP:nucleoside-diphosphate phosphatransferase, EC 2.7.4.6
   ATP + DIDP; 2'-deoxyinosine-5'-diphosphate(3-) → ADP + dITP  (cytosol)
   Genes: COBRAProtein508

123. nucleoside-triphosphatase (dITP), EC 3.6.1.15
   dITP + H2O → DIDP; 2'-deoxyinosine-5'-diphosphate(3-) + H+ + Phosphate  (cytosol)
   Genes: COBRAProtein820 or COBRAProtein819

Genes: COBRAProtein53, COBRAProtein57, COBRAProtein58, COBRAProtein64, COBRAProtein63, COBRAProtein65, COBRAProtein66, COBRAProtein67, COBRAProtein82, COBRAProtein83, COBRAProtein81, COBRAProtein141, COBRAProtein140, COBRAProtein142, COBRAProtein139, COBRAProtein137, COBRAProtein138, COBRAProtein183, COBRAProtein194, COBRAProtein195, COBRAProtein197, COBRAProtein196, COBRAProtein212, COBRAProtein228, COBRAProtein229, COBRAProtein245, COBRAProtein246, COBRAProtein315, COBRAProtein314, COBRAProtein347, COBRAProtein361, COBRAProtein56, COBRAProtein55, COBRAProtein376, COBRAProtein377, COBRAProtein378, COBRAProtein80, COBRAProtein415, COBRAProtein508, COBRAProtein522, COBRAProtein523, COBRAProtein520, COBRAProtein521, COBRAProtein524, COBRAProtein525, COBRAProtein526, COBRAProtein533, COBRAProtein536, COBRAProtein599, COBRAProtein600, COBRAProtein601, COBRAProtein610, COBRAProtein611, COBRAProtein613, COBRAProtein615, COBRAProtein616, COBRAProtein617, COBRAProtein660, COBRAProtein661, COBRAProtein662, COBRAProtein135, COBRAProtein708, COBRAProtein738, COBRAProtein740, COBRAProtein743, COBRAProtein750, COBRAProtein603, COBRAProtein251, COBRAProtein253, COBRAProtein820, COBRAProtein819, COBRAProtein835, COBRAProtein838

Subsystem: Purine and pyrimidine metabolism